2-(4-morpholinyl)-8-phenyl-4H-1-benzopyran-4-one
organism not stated, Comparative Toxicogenomics Database, MeSH C085911

2-(4-morpholinyl)-8-phenyl-4H-1-benzopyran-4-one results in decreased activity of protein:
- PIK3C2A, PIK3C2B, PIK3C3, PIK3CA, PIK3CB, PIK3CD, PIK3CG (PMID 20129775)
- EGF (PMID 21942447)
- MAPK14 (PMID 15631803)
- MAPK8 (PMID 16442704)
- SGK1 (PMID 15679045)

2-(4-morpholinyl)-8-phenyl-4H-1-benzopyran-4-one results in decreased susceptibility to protein:
- INS (PMID 19738051)
- LEP (PMID 17993459)
- TNF (PMID 23328930)

2-(4-morpholinyl)-8-phenyl-4H-1-benzopyran-4-one results in decreased activity of protein modified form:
- AGT (PMID 18314486)

2-(4-morpholinyl)-8-phenyl-4H-1-benzopyran-4-one results in decreased phosphorylation of protein:
- AKT1 (PMID 20181797)

2-(4-morpholinyl)-8-phenyl-4H-1-benzopyran-4-one results in increased susceptibility to protein:
- HBEGF (PMID 22048644)

2-(4-morpholinyl)-8-phenyl-4H-1-benzopyran-4-one affects the activity of protein:
- MTOR (PMID 20129775)

2-(4-morpholinyl)-8-phenyl-4H-1-benzopyran-4-one results in decreased expression of protein:
- NFE2L2 (PMID 31299238)

Interactions in context:
- 2-(4-morpholinyl)-8-phenyl-4H-1-benzopyran-4-one inhibits the reaction [AGT protein modified form results in increased chemical synthesis of Superoxides] (PMID 18314486)
- 2-(4-morpholinyl)-8-phenyl-4H-1-benzopyran-4-one inhibits the reaction [Carbachol results in increased activity of AKT1 protein] (PMID 16439036)
- 2-(4-morpholinyl)-8-phenyl-4H-1-benzopyran-4-one inhibits the reaction [INS protein results in increased phosphorylation of AKT1 protein] (PMID 19738051)
- 2-(4-morpholinyl)-8-phenyl-4H-1-benzopyran-4-one inhibits the reaction [INS protein results in increased phosphorylation of AKT2 protein] (PMID 19738051)
- 2-(4-morpholinyl)-8-phenyl-4H-1-benzopyran-4-one inhibits the reaction [LGALS3 protein results in decreased expression of ATG5 protein] (PMID 32003113)
- 2-(4-morpholinyl)-8-phenyl-4H-1-benzopyran-4-one inhibits the reaction [LGALS3 protein results in decreased expression of BCL2 protein] (PMID 32003113)
- 2-(4-morpholinyl)-8-phenyl-4H-1-benzopyran-4-one inhibits the reaction [LGALS3 protein results in decreased expression of BECN1 protein] (PMID 32003113)
- 2-(4-morpholinyl)-8-phenyl-4H-1-benzopyran-4-one inhibits the reaction [naringin results in increased expression of BMP2 protein] (PMID 18495116)
- 2-(4-morpholinyl)-8-phenyl-4H-1-benzopyran-4-one inhibits the reaction [INS protein results in increased expression of EEF1A2 protein] (PMID 19738051)
- 2-(4-morpholinyl)-8-phenyl-4H-1-benzopyran-4-one inhibits the reaction [EGF protein results in increased expression of MED28 protein] (PMID 21942447)
- 2-(4-morpholinyl)-8-phenyl-4H-1-benzopyran-4-one inhibits the reaction [EGF protein results in increased secretion of MMP9 protein] (PMID 21942447)
- 2-(4-morpholinyl)-8-phenyl-4H-1-benzopyran-4-one inhibits the reaction [[FGF2 protein binds to and results in increased activity of FGFR4 protein] which results in increased phosphorylation of MAPK1 protein] (PMID 11336793)
- 2-(4-morpholinyl)-8-phenyl-4H-1-benzopyran-4-one affects the reaction [IL1B protein results in increased expression of PLA2G2A mRNA] (PMID 19375465)
- 2-(4-morpholinyl)-8-phenyl-4H-1-benzopyran-4-one inhibits the reaction [TNF protein results in increased expression of IL1B mRNA] (PMID 23328930)
- 2-(4-morpholinyl)-8-phenyl-4H-1-benzopyran-4-one inhibits the reaction [TNF protein results in increased expression of IL1B protein] (PMID 23328930)
- 2-(4-morpholinyl)-8-phenyl-4H-1-benzopyran-4-one inhibits the reaction [TNF protein results in increased secretion of IL1B protein] (PMID 23328930)
- 2-(4-morpholinyl)-8-phenyl-4H-1-benzopyran-4-one inhibits the reaction [LEP protein results in decreased abundance of Reactive Oxygen Species] (PMID 17993459)
- 2-(4-morpholinyl)-8-phenyl-4H-1-benzopyran-4-one inhibits the reaction [LGALS3 protein results in decreased expression of PDCD6IP protein] (PMID 32003113)
- 2-(4-morpholinyl)-8-phenyl-4H-1-benzopyran-4-one inhibits the reaction [TNF protein results in increased expression of MMP3 mRNA] (PMID 23328930)
- 2-(4-morpholinyl)-8-phenyl-4H-1-benzopyran-4-one inhibits the reaction [TNF protein results in increased expression of MMP3 protein] (PMID 23328930)
- 2-(4-morpholinyl)-8-phenyl-4H-1-benzopyran-4-one inhibits the reaction [TNF protein results in increased secretion of MMP3 protein] (PMID 23328930)
- 2-(4-morpholinyl)-8-phenyl-4H-1-benzopyran-4-one inhibits the reaction [Chalcone analog results in increased expression of NFE2L2 protein] (PMID 31299238)
- 2-(4-morpholinyl)-8-phenyl-4H-1-benzopyran-4-one inhibits the reaction [sulforaphane results in increased expression of NFE2L2 protein] (PMID 31299238)
- 2-(4-morpholinyl)-8-phenyl-4H-1-benzopyran-4-one inhibits the reaction [Chalcone analog results in increased expression of NQO1 protein] (PMID 31299238)
- 2-(4-morpholinyl)-8-phenyl-4H-1-benzopyran-4-one inhibits the reaction [sulforaphane results in increased expression of NQO1 protein] (PMID 31299238)
- 2-(4-morpholinyl)-8-phenyl-4H-1-benzopyran-4-one inhibits the reaction [Glucose results in increased expression of PTGS2 protein] (PMID 15213311)
- 2-(4-morpholinyl)-8-phenyl-4H-1-benzopyran-4-one inhibits the reaction [Zinc affects the localization of RBPJ protein] (PMID 17513037)
- 2-(4-morpholinyl)-8-phenyl-4H-1-benzopyran-4-one results in decreased phosphorylation of and results in decreased activity of RPS6KB1 protein (PMID 10993886)
- 2-(4-morpholinyl)-8-phenyl-4H-1-benzopyran-4-one inhibits the reaction [Lipopolysaccharides results in increased expression of SESN2 protein] (PMID 25637945)
- 2-(4-morpholinyl)-8-phenyl-4H-1-benzopyran-4-one inhibits the reaction [3-(2-hydroxy-4-(1,1-dimethylheptyl)phenyl)-4-(3-hydroxypropyl)cyclohexanol results in increased expression of TH mRNA] (PMID 18950629)

Effects on cell and tissue processes:
- 2-(4-morpholinyl)-8-phenyl-4H-1-benzopyran-4-one inhibits the reaction [Carbachol results in decreased apoptotic process], in Oligodendroglia (PMID 16439036)
- 2-(4-morpholinyl)-8-phenyl-4H-1-benzopyran-4-one inhibits the reaction [CAT protein inhibits the reaction [Norepinephrine results in increased apoptotic process]], in PC12 Cells (PMID 16338971)
- 2-(4-morpholinyl)-8-phenyl-4H-1-benzopyran-4-one inhibits the reaction [CD40LG protein results in decreased apoptotic process], in Monocytes, Cells, Cultured (PMID 19672323)
- 2-(4-morpholinyl)-8-phenyl-4H-1-benzopyran-4-one inhibits the reaction [NGF protein inhibits the reaction [Norepinephrine results in increased apoptotic process]], in PC12 Cells (PMID 16338971)
- 2-(4-morpholinyl)-8-phenyl-4H-1-benzopyran-4-one results in increased cell death, in Endothelial Cells, Stem Cells, Cells, Cultured (PMID 16796720)
- 2-(4-morpholinyl)-8-phenyl-4H-1-benzopyran-4-one inhibits the reaction [Glucose results in increased cell population proliferation], in Mesangial Cells, Cells, Cultured (PMID 15213311)
- 2-(4-morpholinyl)-8-phenyl-4H-1-benzopyran-4-one inhibits the reaction [IL2 protein results in increased cell population proliferation], in T-Lymphocytes, Cell Line (PMID 25655587)
- 2-(4-morpholinyl)-8-phenyl-4H-1-benzopyran-4-one affects negative regulation of lipid kinase activity (PMID 24859013)
- 2-(4-morpholinyl)-8-phenyl-4H-1-benzopyran-4-one affects negative regulation of phosphatidylinositol 3-kinase activity (PMID 22982565, 23143138, 23328930)
- 2-(4-morpholinyl)-8-phenyl-4H-1-benzopyran-4-one results in increased negative regulation of phosphatidylinositol 3-kinase activity (PMID 28082123)
- 2-(4-morpholinyl)-8-phenyl-4H-1-benzopyran-4-one affects negative regulation of phosphatidylinositol 3-kinase signaling (PMID 23201927, 24599349, 24602480)
- 2-(4-morpholinyl)-8-phenyl-4H-1-benzopyran-4-one affects negative regulation of protein kinase B signaling (PMID 22285823, 23201927, 24599349)
- 2-(4-morpholinyl)-8-phenyl-4H-1-benzopyran-4-one promotes the reaction [Arsenic Trioxide affects positive regulation of cell population proliferation], in Myeloid Progenitor Cells, Cell Line, Tumor (PMID 26062301)
- 2-(4-morpholinyl)-8-phenyl-4H-1-benzopyran-4-one inhibits the reaction [TNF protein affects positive regulation of interleukin-1 beta production], in Synovial Membrane, Cells, Cultured (PMID 23328930)
- 2-(4-morpholinyl)-8-phenyl-4H-1-benzopyran-4-one results in decreased positive regulation of phosphatidylinositol 3-kinase signaling (PMID 27020609)
- 2-(4-morpholinyl)-8-phenyl-4H-1-benzopyran-4-one inhibits the reaction [TNF protein affects positive regulation of protein kinase B signaling], in Synovial Membrane, Cells, Cultured (PMID 23328930)
